Compound: Calystegin A3
KEGG compound C10850
Also called: Calystegine A3

Properties
- Formula: C7H13NO3
- Exact mass: 159.0895
- Mol weight: 159.18

Reactions
- Pseudotropine <=> Calystegin A3 (R06737)

Pathways
- Tropane, piperidine and pyridine alkaloid biosynthesis (map00960)

Classification
- Phytochemical compounds > Alkaloids > Alkaloids derived from ornithine > Tropane alkaloids

Cross-references
- CAS: 131580-36-4
- PubChem: 13033
- ChEBI: 3336
- KNApSAcK: C00002282
- NIKKAJI: J890.605J
